Gene clustering trends across eukaryotes
A widespread metabolic gene cluster family in metazoans. Natalie E. Grayson, et al. Nat Chem Biol. 2025 Oct;21(10). PMC12490828, F1

Fungal gene clusters are often relatively compact and encode a complete biosynthetic pathway as exemplified in the lovastatin (1) BGC from A. terreus. Plant BGCs often encode only partial pathways and are more extended across the chromosomes compared to fungal BGCs, as shown for the two partial tomatine (2) BGCs from S. lycopersicum. Genes coding for specialized metabolite biosynthesis in animals sometimes occur in clusters like the genes for gadusol (3) production, but they show high similarity and synteny to microbial genes and are therefore likely a result of horizontal gene transfer. Other animal genes that are not HGT products are usually not colocalized like for nemamide (4) or melatonin (5) production in C. elegans and H. sapiens, respectively. The investigation and characterization of a relatively tight BGC occurring in numerous octocorals such as R. koellikeri, putatively encoding enzymes to produce briaranes like 6 is the focus of this work
